6-hydroxymethyl-dihydropterin diphosphate biosynthesis II (Methanocaldococcus) (MetaCyc pathway; reactions matched in BKMS-react)

1. 7,8-dihydroneopterin = 6-(hydroxymethyl)-7,8-dihydropterin + glycolaldehyde
   enzyme: dihydroneopterin aldolase (EC 4.1.2.25) [Saccharomyces cerevisiae S288C FOL1; Escherichia coli K-12 folB; Arabidopsis thaliana FOLB1, FOLB2, FOLB3; Bacillus subtilis subsp. subtilis str. 168 folB]
   note: natural substrates
   ids: KEGG R03504; MetaCyc H2NEOPTERINALDOL-RXN; SABIO-RK 3293; BRENDA BR357
2. 7,8-Dihydroneopterin + Orthophosphate <=> Dihydroneopterin phosphate + H2O
   enzyme:  (EC 3.6.1)
   note: natural substrates
   ids: KEGG R04621; MetaCyc DIHYDRONEOPTERIN-MONO-P-DEPHOS-RXN
3. ATP + 6-hydroxymethyl-7,8-dihydropterin = AMP + 6-hydroxymethyl-7,8-dihydropterin diphosphate
   enzyme: 2-amino-4-hydroxy-6-hydroxymethyldihydropteridine diphosphokinase (EC 2.7.6.3) [Saccharomyces cerevisiae S288C FOL1; Escherichia coli K-12 folK; Arabidopsis thaliana CytHPPK/DHPS, MitHPPK/DHPS; Bacillus subtilis subsp. subtilis str. 168 folK]
   note: natural substrates
   ids: KEGG R03503; MetaCyc H2PTERIDINEPYROPHOSPHOKIN-RXN; SABIO-RK 3292; BRENDA BR47856
4. 7,8-dihydroneopterin 2',3'-cyclic phosphate + H2O = 7,8-dihydroneopterin 3'-phosphate
   enzyme: 7,8-dihydroneopterin 2',3'-cyclic phosphate phosphodiesterase (EC 3.1.4.56)
   note: natural substrates
   ids: MetaCyc RXN-12356; BRENDA BR50443
5. 7,8-dihydroneopterin 2',3'-cyclic phosphate + H2O = 7,8-dihydroneopterin 2'-phosphate
   enzyme: 7,8-dihydroneopterin 2',3'-cyclic phosphate phosphodiesterase (EC 3.1.4.56)
   note: natural substrates
   ids: MetaCyc RXN-12357; BRENDA BR50444
6. GTP + H2O = 7,8-dihydroneopterin 2',3'-cyclic phosphate + formate + diphosphate
   enzyme: GTP cyclohydrolase I (EC 3.5.4.16) [Homo sapiens GCH1; Mus musculus Gch1; Saccharomyces cerevisiae S288C FOL2; Escherichia coli K-12 folE; Arabidopsis thaliana GCH1; Bacillus subtilis subsp. subtilis str. 168 folE, folE2]; GTP cyclohydrolase IV (EC 3.5.4.39)
   note: natural substrates
   ids: MetaCyc RXN-10063; BRENDA BR50468
7. 7,8-dihydroneopterin 2'-phosphate + H2O = D-erythro-7,8-dihydroneopterin + phosphate
   enzyme:  (EC 3.6.1)
   note: natural substrates
   ids: MetaCyc RXN-12358
Gene names in square brackets are Swiss-Prot proteins with that EC number.